# Transferred to 1.2.7.12
EC 1.2.99.5
Class: Oxidoreductases > Acting on the aldehyde or oxo group of donors > With unknown physiological acceptors

[Comment]
Transferred entry: formylmethanofuran dehydrogenase. Now EC 1.2.7.12, formylmethanofuran dehydrogenase

[History]
EC 1.2.99.5 created 1992, deleted 2017
